Schematic overview of the classical ATM and ATR DDR
The Role of Ataxia Telangiectasia Mutant and Rad3-Related DNA Damage Response in Pathogenesis of Human Papillomavirus. Ying Luo, et al. Pathogens. 2020 Jun;9(6):506. PMC7350315, F3

The schematic overview of the classical ATM and ATR DDR. The ATM/CHK2 pathway is activated by double-strand breaks, while ATR/CHK1 pathway is induced by single-strand breaks or replication stress. Activated ATM or ATR phosphorylates critical targets such as p53, CHK2, and CHK1, which are essential for regulating cell cycle checkpoints. Activated p53 leads to G1-phase cell cycle arrest and induces apoptosis. Phosphorylation of Cdc25 mediated by CHK2 and CHK1 results in cell cycle arrest in either S phase or G2/M phase. FANCD2 and FANCI, as the key components of the Fanconi anemia (FA) pathway, can be activated by ATM or ATR. In addition, activation of the ATM and ATR pathways play critical roles in regulation of DNA repair, apoptosis, and replication fork stability.

Possible Homo sapiens genes, matched automatically to the figure's text: RAD17, ATR, ATRIP, ATM, H2AX, FANCD2, FANCI
